Conventional and alternative MHC class I processing pathways
Bugs as drugs for cancer. Eleanor J Cheadle, et al. Immunology. 2002 Sep;107(1):10-19. PMC1782780, Figure 2

Conventional and alternative MHC class I processing pathways. Cytosolic proteins are broken down by the proteasome and transported into the endoplasmic reticulum (ER) where they are loaded on nascent MHC class I molecules and exported for display at the cell surface (a). Bacterial proteins are proteolytically degraded in the phagolysosome, resulting in generation of MHC class I binding epitopes which are then regurgitated from the cell where they load onto MHC class I molecules by displacing peptides already loaded through the classical pathway (b). Alternatively these epitopes can intercept and bind MHC class I molecules trafficking to and from the cell surface in post-Golgi compartments (c).

Candidate Homo sapiens genes, from OCR of the figure and alias matching: TAP2, ABCB9, TAP1
